superpathway of mycolate biosynthesis (MetaCyc pathway; reactions matched in BKMS-react)

- fatty-acyl-CoA synthase system (EC 2.3.1.86) [Saccharomyces cerevisiae S288C FAS1, FAS2]: lignoceroyl-[acp domain within a fatty acid synthase] + malonyl-CoA + H+ = 3-oxohexacosanoyl-[acp domain within a fatty acid synthase] + coenzyme A + CO2
   note: natural substrates, protein
   ids: MetaCyc RXN-10059
- fatty-acyl-CoA synthase system (EC 2.3.1.86) [Saccharomyces cerevisiae S288C FAS1, FAS2]: (3R)-3-hydroxyhexacosanoyl-[acp domain within a fatty acid synthase] + NADP+ = 3-oxohexacosanoyl-[acp domain within a fatty acid synthase] + NADPH + H+
   note: natural substrates, protein
   ids: MetaCyc RXN-10060
- fatty-acyl-CoA synthase system (EC 2.3.1.86) [Saccharomyces cerevisiae S288C FAS1, FAS2]: (3R)-3-hydroxyhexacosanoyl-[acp domain within a fatty acid synthase] = (2E)-hexacos-2-enoyl-[acp domain within a fatty acid synthase] + H2O
   note: natural substrates, protein
   ids: MetaCyc RXN-10061
- fatty-acyl-CoA synthase system (EC 2.3.1.86) [Saccharomyces cerevisiae S288C FAS1, FAS2]: cerotoyl-[acp domain within a fatty acid synthase] + NADP+ = (2E)-hexacos-2-enoyl-[acp domain within a fatty acid synthase] + NADPH + H+
   note: natural substrates, protein
   ids: MetaCyc RXN-10062
Gene names in square brackets are Swiss-Prot proteins with that EC number.